Subunit: THOC2
Organism: Homo sapiens

Complexes listed under this subunit:
- THO complex: THOC5, THOC7, THOC6, THOC2, THOC1 [CORUM, Compleat, hu.MAP2; PMID 15998806]
- hTREX84 complex: THOC5, THOC7, THOC6, THOC2, THOC1, THOC3 [CORUM, hu.MAP2; PMID 15833825]